MNXR109940: phosphatidylinositol N-acetylglucosaminyltransferase

Reaction: UDP (MNXM1102130) + G00143 (MNXM9315) = 1-Phosphatidyl-D-myo-inositol (MNXM730330) + UDP-N-acetyl-D-glucosamine (MNXM736712)
Not balanced or not checked.
Compounds:
- UDP (MNXM1102130; keggG:G10619)
- G00143 (MNXM9315; keggG:G00143)
- 1-Phosphatidyl-D-myo-inositol (MNXM730330; keggC:C01194), C11H17O13P*2, charge 0, SMILES [*]C(=O)OCC(COP(=O)(O)O[C@@H]1[C@H](O)[C@H](O)[C@@H](O)[C@H](O)[C@H]1O)OC([*])=O
- UDP-N-acetyl-D-glucosamine (MNXM736712; keggG:G10610)
EC numbers: 2.4.1.198 (phosphatidylinositol N-acetylglucosaminyltransferase)

The same reaction in each source database:
- KEGG R05916: UDP-N-acetyl-D-glucosamine + 1-Phosphatidyl-D-myo-inositol <=> UDP + G00143
